Benzphetamine Drug Metabolism Action Pathway (PW144969)

Organism: Homo sapiens
Category: Drug Action

Compounds and other labels in the diagram
Benzphetamine